EC 1.8.98.5: H2:CoB-CoM heterodisulfide,ferredoxin reductase (BRENDA) (part 1 of 2)
Reaction: 2 reduced ferredoxin [iron-sulfur] cluster + CoB + CoM + 2 H+ = 2 H2 + 2 oxidized ferredoxin [iron-sulfur] cluster + CoM-S-S-CoB
Class: Oxidoreductases > Acting on a sulfur group of donors > With other, known, physiological acceptors
Synonyms: CoB-CoM heterodisulfide reductase, F420-non-reducing hydrogenase, H2-driven FBEB, H2: CoM-S-S-CoB oxidoreductase, H2: heterodisulfide oxidoreductase complex, HdrA, hdrA1B1C1, HdrABC, HdrABC-MvhAGD, HdrB, HdrC, HdrDE, HdrDE-VhoGAC, heterodisulfide reductase, heterodisulfide reductase complex, hydrogenase, More, Mvh, MvhA, MvhADG, MvhADG/HdrABC, MvhD, MvhG, VhoGAC, Vhu
BRENDA pathways: coenzyme M biosynthesis
MetaCyc pathways: coenzyme B/coenzyme M regeneration IV (H2-dependent)

Protein in Methanothermobacter marburgensis: hdrC (Q50754), hdrB (Q50755), hdrA (Q50756) (hdrC (Q50754): subunit HrdC; hdrB (Q50755): subunit HrdB; hdrA (Q50756): subunit HrdA) [Kaster 2011a]; studied in [Stojanowic 2003, Kaster 2011b]; hdrA (Q50756), hdrB (Q50755), hdrC (Q50754), mvhA (P60227), mvhG (P60239), mvhD (P60238) (genes encoding subunits HdrA, HdrB, HdrC, MvhA, MvhG, and MvhD; Methanobacterium thermoautotrophicum) [Appel 2021]
Reaction and mechanism in Methanothermobacter marburgensis: 2 reduced ferredoxin [iron-sulfur] cluster + CoB + CoM + 2 H+ = 2 H2 + 2 oxidized ferredoxin [iron-sulfur] cluster + CoM-S-S-CoB (the two HdrA subunits form the interprotomer contact which implicates an electronic connection between the two FADs and two [4Fe-4S] clusters. The bifurcating FAD buried inside HdrA is the core of the complex from which three electron routes branch off. The single electrons from the [NiFe] center flow to the FAD from which a high-potential electron is transferred to the non-cubane (nc) [4Fe-4S] clusters and a low-potential electron to the Fd domain. FAD-binding site in HdrA with a isoalloxazine ring that is localized between two Rossmann fold domains, the two linkers between them and the adjacent HdrA partner. The most striking interaction is formed between N5 and the positively charged Lys409 that is kept at its position by interactions with Glu356, Lys187-O and a H2O multiply linked with the polypeptide. The electron transfer route is interrupted between the [2Fe-2S] cluster of MvhD and FAD) [Appel 2021]
Natural substrates and products in Methanothermobacter marburgensis: H2 + oxidized ferredoxin [iron-sulfur] cluster + CoM-S-S-CoB -> reduced ferredoxin [iron-sulfur] cluster + CoB + CoM + H+ [Stojanowic 2003]; reduced ferredoxin [iron-sulfur] cluster + CoB + CoM + H+ -> H2 + oxidized ferredoxin [iron-sulfur] cluster + CoM-S-S-CoB [Kaster 2011b]; 2 H2 + 2 oxidized ferredoxin [iron-sulfur] cluster + CoM-S-S-CoB -> 2 reduced ferredoxin [iron-sulfur] cluster + CoB + CoM + 2 H+ [Appel 2021]
Substrates and products in Methanothermobacter marburgensis: coenzyme B-coenzyme M disulfide + ferredoxin + 2 H2 -> coenzyme B + coenzyme M + reduced ferredoxin2- + 2 H+ (HdrABC catalyzes the CoM-S-S-CoB-dependent reduction of ferredoxin with H2, coupling the endergonic reduction of ferredoxin to the exergonic reduction of coenzyme B-coenzyme M disulfide. Per mole CoM-S-S-CoB added, 1 mol of ferredoxin is reduced, indicating an electron bifurcation coupling mechanism. The stoichiometry of coupling is consistent with an ATP gain per mole methane from 4 H2 and CO2 of near 0.5) [Kaster 2011a]; coenzyme B-coenzyme M disulfide + metronidazole + 2 H2 -> coenzyme B + coenzyme M + reduced metronidazole2- + 2 H+ (purified complex shows a twofold higher specific activity with ferredoxin than with metronidazole) [Kaster 2011a]; H2 + oxidized methyl viologen + CoM-S-S-CoB -> reduced methyl viologen + CoB + CoM + H+ [Stojanowic 2003]; reduced metronidazole + CoB + CoM + H+ -> H2 + oxidized metronidazole + CoM-S-S-CoB [Kaster 2011b]; 2 H2 + 2 oxidized ferredoxin [iron-sulfur] cluster + CoM-S-S-CoB -> 2 reduced ferredoxin [iron-sulfur] cluster + CoB + CoM + 2 H+ (H2 is a medium-potential donor, while ferredoxin is a low-potential acceptor, and CoM-S-S-CoB is a high-potential acceptor) [Appel 2021]
Cofactors in Methanothermobacter marburgensis: [2Fe-2S]-center [Stojanowic 2003]; [4Fe-4S]-center [Kaster 2011b]; FAD (electron-bifurcating FAD in HdrA) [Appel 2021]; Fe-S center ([4Fe-4S] clusters. Standard HdrC-like components consist of a Fd-like domain. It can be regarded as a linker module that electronically wires HdrA to HdrB by its two [4Fe-4S] clusters. HdrB-like components contain a conserved cysteine-rich motif, referred to as CCG domain that is involved in binding two unique non-cubane [4Fe-4S] clusters. They are directly involved in heterodisulfide reduction in the active site of HDRs) [Appel 2021]; Ferredoxin (standard HdrC-like components consist of a Fd-like domain) [Appel 2021]; MvhD, the component was originally referred to as subunit of the hydrogenase component (Mvh, methyl viologen-dependent hydrogenase) in the archetypical MvhAGD-HdrABC complex. MvhD-like components may be involved in the assumed switch from one-electron to two-electron transfer. They may be dispensable, when direct hydride donors such as NAD(P)H or F420H2 directly reduce the electron-bifurcating flavin, although not in the H2:CoB-CoM heterodisulfide,ferredoxin reductase function [Appel 2021]
Activators (+) in Methanothermobacter marburgensis: potassium phosphate (complex is most active in presence of 1.6 M potassium phosphate) [Kaster 2011a]; CoM-S-S-CoB disulfide (reduction of CO2 by H2 is greatly stimulated by the CoM-S-S-CoB disulfide) [Appel 2021]
Specific activity in Methanothermobacter marburgensis: 110 µmol/min/mg (HdrABC complex with 100% H2 in the gas phase, pH 7.6, 60°C) [Kaster 2011a]
Function in Methanothermobacter marburgensis: evolution (general architecture and occurrence of HdrA(BC)-containing complexes, overview. Overview of some biochemically and/or genetically studied HdrA(BC)-containing enzyme complexes. HdrB-like components contain a conserved cysteine-rich motif, referred to as CCG domain that is involved in binding two unique non-cubane [4Fe-4S] clusters. They are directly involved in heterodisulfide reduction in the active site of HDRs. This cysteine-rich binding motif is invariant in all HdrB components of methanogens, but also conserved in bacterial HdrB-like components where only in some cases cysteines may be substituted by serines and an aspartate. This conservation indicates that disulfide intermediates other than the CoM-S-S-CoB heterodisulfide, e.g. formed by proteinogenic cysteine residues, may also be involved in catalysis of HdrA(BC) enzymes from non-methanogens. They may transfer electrons further to an additional oxidoreductase module. The MvhD component was originally referred to as subunit of the hydrogenase component (Mvh, methyl viologen-dependent hydrogenase) in the archetypical MvhAGD-HdrABC complex. MvhD-like components may be involved in the assumed switch from one-electron to two-electron transfer. They may be dispensable, when direct hydride donors such as NAD(P)H or F420H2 directly reduce the electron-bifurcating flavin, although not in the H2:CoB-CoM heterodisulfide,ferredoxin reductase function) [Appel 2021]; the enzyme complex HdrABC-MvhAGD is involved in Methanogenesis from H2/CO2. The electron-bifurcating HdrA subunit of HDRs is linked to three electron-input/-output modules: (i) the medium-potential electron donor module that may be connected via the MvhD adaptor, (ii) the high-potential, heterodisulfide-reducing HdrB electron acceptor module linked via the HdrC adaptor, and (iii) a low-potential electron acceptor module transferring electrons to ferredoxin (Fd). HdrB-like components contain a conserved cysteine-rich motif, referred to as CCG domain that is involved in binding two unique non-cubane [4Fe-4S] clusters. They are directly involved in heterodisulfide reduction in the active site of HDRs. Disulfide intermediates other than the CoM-S-S-CoB heterodisulfide, e.g. formed by proteinogenic cysteine residues, may also be involved in catalysis of HdrA(BC) enzymes from non-methanogens. They may transfer electrons further to an additional oxidoreductase module. Architecture and function of HdrA(BC)-containing enzyme complexes, overview [Appel 2021]
Function in Methanothermobacter marburgensis: physiological function (the HdrABC-MvhAGD enzyme complex is involved in methanogenesis from H2/CO2 using H2 as electron donor, ferredoxin (Fd) as low potential acceptor and CoM-S-S-CoB as high potential acceptor, it is involved in flavin-based electron bifurcation (FBEB). Structure-function analysis, overview) [Appel 2021]
Localisation in Methanothermobacter marburgensis: cytoplasm [Kaster 2011a]
Subunits in Methanothermobacter marburgensis: x * 51000 + x * 41000 + x * 17000, SDS-PAGE [Stojanowic 2003]; domain structure of the HdrA dimer and MvhD, overview. Soluble HDR is composed of the three subunits HdrA, HdrB, and HdrC and is associated to a [NiFe] hydrogenase built up of three subunits termed MvhA, MvhG, and MvhD. Each HdrA consists of a central TrxR domain, the N-terminal domain, the C-terminal domain, and the Fd domain. HdrA is the catalytic subunit. Standard HdrC-like components consist of a Fd-like domain. It can be regarded as a linker module that electronically wires HdrA to HdrB by its two [4Fe-4S] clusters. HdrB-like components contain a conserved cysteine-rich motif, referred to as CCG domain that is involved in binding two unique non-cubane [4Fe-4S] clusters. They are directly involved in heterodisulfide reduction in the active site of HDRs. The MvhD component was originally referred to as subunit of the hydrogenase component (Mvh, methyl viologen-dependent hydrogenase) in the archetypical MvhAGD-HdrABC complex [Appel 2021]
pH optimum in Methanothermobacter marburgensis: 7.5 [Kaster 2011a, Kaster 2011b]
Temperature optimum in Methanothermobacter marburgensis: 70 °C [Kaster 2011a, Kaster 2011b]
Purification in Methanothermobacter marburgensis: DEAE-Sepharose and Q-Sepharose column chromatography, and Superdex 200 gel filtration [Stojanowic 2003]; DEAE-Sepharose column chromatography, Q-Sepharose column chromatography, and Superdex 200 gel filtration [Kaster 2011b]
Names used in Methanothermobacter marburgensis: HdrA [Kaster 2011a]; HdrABC [Kaster 2011a]; HdrB [Kaster 2011a]; HdrC [Kaster 2011a]; MvhADG [Kaster 2011a]; F420-non-reducing hydrogenase [Stojanowic 2003]; Mvh [Stojanowic 2003]; MvhA (subunit) [Stojanowic 2003]; MvhD (subunit) [Stojanowic 2003]; MvhG (subunit) [Stojanowic 2003]; MvhADG/HdrABC [Kaster 2011b]; HdrABC-MvhAGD [Appel 2021]

Protein in Methanonatronarchaeum thermophilum: A0A1Y3GAE7 (CoB-CoM heterodisulfide reductase subunit E; isolated from a hypersaline soda lake) [Steiniger 2022]
Natural substrates and products in Methanonatronarchaeum thermophilum: 2 reduced ferredoxin [iron-sulfur] cluster + CoB + CoM + 2 H+ -> 2 H2 + 2 oxidized ferredoxin [iron-sulfur] cluster + CoM-S-S-CoB [Steiniger 2022]
Substrates and products in Methanonatronarchaeum thermophilum: 2 reduced ferredoxin [iron-sulfur] cluster + CoB + CoM + 2 H+ -> 2 H2 + 2 oxidized ferredoxin [iron-sulfur] cluster + CoM-S-S-CoB (electron flow occurs from hydrogen to CoM-S-S-CoB in the enzyme complex, while methanophenazine (MPhen) derivative is the potential electron carrier in the membranes of Methanonatronarchaeum thermophilum strain AMET1) [Steiniger 2022]
Cofactors in Methanonatronarchaeum thermophilum: Ferredoxin [Steiniger 2022]; a methanophenazine-like cofactor functions as an electron carrier between the hydrogenase/formate dehydrogenase and the heterodisulfide reductase, cf. EC 1.8.98.1 [Steiniger 2022]
Metals and ions in Methanonatronarchaeum thermophilum: KCl (activates HdrDE activity, best at 3 M KCl, about 50% activity at 2 and 4 M KCl) [Steiniger 2022]; at pH 7.5, the specific activity of HdrDE with 2 M potassium chloride is about 40% higher than with 2 M sodium chloride [Steiniger 2022]; NaCl (activates VhoGAC activity, highest activity at 1 M) [Steiniger 2022]
Inhibitors (-) in Methanonatronarchaeum thermophilum: no inhibition of HdrDE and VhoGAC by diphenyleneiodonium chloride [Steiniger 2022]
Specific activity in Methanonatronarchaeum thermophilum: 3.4 µmol/min/mg (CoM-S-S-CoB reduction with methyl viologen as artificial electron donor by HdrDE, membrane fraction, pH 8.5, temperature not specified in the publication, at 2 M KCl) [Steiniger 2022]; 10.7 µmol/min/mg (CoM-S-S-CoB reduction with methyl viologen as artificial electron donor by HdrDE, membrane fraction, pH 7.5, temperature not specified in the publication, at 2 M KCl) [Steiniger 2022]; 20.1 µmol/min/mg (VhoGAC activity on H2 with methyl viologen as artificial electron acceptor, membrane fraction, pH 9.5, temperature not specified in the publication, at 2 M NaCl) [Steiniger 2022]
Function in Methanonatronarchaeum thermophilum: metabolism (the oxidation of formate is catalyzed by a membrane-bound formate dehydrogenase (FdhGHI), whereas the oxidation of H2 takes place via a membrane-bound hydrogenase (VhoGAC). Based on this, the electrons fed into the anaerobic respiratory chain by FdhGHI and VhoGAC are subsequently used by a membrane-bound heterodisulfide reductase (HdrDE) to reduce the heterodisulfide (CoM-S-S-CoB), which is the terminal electron acceptor of this system, overview. Three energy-conserving, membrane-bound electron transport systems are known in methanogens: (a) H2: CoMS-S-CoB oxidoreductase (EC 1.8.98.5), (b) coenzyme F420H2: CoMS-S-CoB oxidoreductase (EC 1.8.98.4), and (c) reduced ferredoxin:CoM-S-S-CoB oxidoreductase (EC 1.8.7.3)) [Steiniger 2022]; physiological function (the energy conservation of Methanonatronarchaeum thermophilum is dependent on a respiratory chain consisting of a hydrogenase (VhoGAC, EC 1.8.98.5), a formate dehydrogenase (FdhGHI, EC 1.8.98.6), and a heterodisulfide reductase (HdrDE) that are well adapted to the harsh physicochemical conditions in the natural habitat. Methanogen Methanonatronarchaeum thermophilum is an extremely haloalkaliphilic and moderately thermophilic archaeon. A methanophenazine-like cofactor might function as an electron carrier between the hydrogenase/formate dehydrogenase and the heterodisulfide reductase. A methanophenazine-like cofactor functions as an electron carrier between the hydrogenase/formate dehydrogenase and the heterodisulfide reductase, cf. EC 1.8.98.1. The electrons fed into the anaerobic respiratory chain by FdhGHI and VhoGAC are subsequently used by a membrane-bound heterodisulfide reductase (HdrDE) to reduce the heterodisulfide (CoM-S-S-CoB), which is the terminal electron acceptor of this system) [Steiniger 2022]
Localisation in Methanonatronarchaeum thermophilum: membrane (the catalytic subunit of heterodisulfide reductase (HdrD) is located at the cytoplasmic side of the cytoplasmic membrane. The oxidation of H2 takes place via a membrane-bound hydrogenase (VhoGAC)) [Steiniger 2022]
Source tissue in Methanonatronarchaeum thermophilum: cell culture (Methanonatronarchaeum thermophilum strain AMET1 is able to grow on all tested substrates (methanol, trimethylamine (TMA), dimethylamine (DMA), monomethylamine (MMA)) in combination with formate or molecular hydrogen) [Steiniger 2022]
pH optimum in Methanonatronarchaeum thermophilum: 7.5 (HdrDE activity) [Steiniger 2022]; 9.5 (VhoGAC activity) [Steiniger 2022]
pH range in Methanonatronarchaeum thermophilum: 6.5-10.5 (enzyme activity range, profile overview) [Steiniger 2022]
Names used in Methanonatronarchaeum thermophilum: H2: CoM-S-S-CoB oxidoreductase [Steiniger 2022]; HdrDE [Steiniger 2022]; HdrDE-VhoGAC [Steiniger 2022]; heterodisulfide reductase [Steiniger 2022]; see also EC 1.8.98.6 [Steiniger 2022]; VhoGAC [Steiniger 2022]

Protein in Methanococcus maripaludis: and strains Mm1264 and Mm1265, derivatives of strain S2 incorporating a polyHis-tag at the C-terminus of HdrB (1264) and at the C-terminus of FdhA (1265), respectively [Milton 2018]
Natural substrates and products in Methanococcus maripaludis: 2 H2 + 2 oxidized ferredoxin [iron-sulfur] cluster + CoM-S-S-CoB -> 2 reduced ferredoxin [iron-sulfur] cluster + CoB + CoM + 2 H+ [Milton 2018]
Substrates and products in Methanococcus maripaludis: 2 H2 + 2 oxidized ferredoxin [iron-sulfur] cluster + CoM-S-S-CoB -> 2 reduced ferredoxin [iron-sulfur] cluster + CoB + CoM + 2 H+ (in Escherichia coli recombinantly expressed Clostridium pasteurianum ferredoxin is used as cosubstrate. The Vdu containing complexes show higher activity with hydrogen compared to formate. H2 oxidation by FBEB by the MvhHdr complex reduces ferredoxin (Fd) to almost 100%) [Milton 2018]; the non-FBEB reduction of Fd by Vhu (H2 oxidation) or Fdh (formate oxidation) is not kinetically dominant [Milton 2018]
Cofactors in Methanococcus maripaludis: FAD [Milton 2018]; Fe-S center (two [4Fe-4S] clusters of the inserted ferredoxin (Fd) domain) [Milton 2018]; Ferredoxin [Milton 2018]
Activators (+) in Methanococcus maripaludis: high concentrations of phosphate buffer are required for optimal FBEB activities in vitro, which because they promote hydrophobic protein-protein interactions between the inserted ferredoxin domain on HdrA and Fd [Milton 2018]
Inhibitors (-) in Methanococcus maripaludis: the FBEB specific activity is slightly reduced when 1.6 M phosphate is replaced with 1.5 M phosphate buffer and 100 mM MOPS, although a similar activity is observed in 1.5 M ammonium sulfate and 100 mM MOPS. The FBEB specific activity is significantly reduced in 1.6 M MOPS [Milton 2018]
Specific activity in Methanococcus maripaludis: 36 µmol/min/mg (FBEB activity in presence of phosphate, pH 7.0, 30°C) [Milton 2018]
Function in Methanococcus maripaludis: metabolism (heterodisulfide reductase plays a central role in the methanogenesis cycle of Methanococcus maripaludis) [Milton 2018]; metabolism (in methanogens without cytochromes, the initial endergonic reduction of CO2 to formylmethanofuran with H2-derived electrons is coupled to the exergonic reduction of a heterodisulfide of coenzymes B and M by flavin-based electron bifurcation (FBEB). Methanococcus maripaludis employs three functional heterodisulfide reductase complexes for FBEB using hydrogen and formate. In Methanococcus maripaludis, FBEB is performed by a heterodisulfide reductase (Hdr) enzyme complex that involves hydrogenase (Vhu), although formate dehydrogenase (Fdh) has been proposed as an alternative to Vhu) [Milton 2018]; when grown on formate as its sole electron donor, Methanococcus maripaludis assembles three Hdr complexes employing two Vhu domains [(Vhu)2Hdr complex], two Fdh domains [(Fdh)2Hdr complex], or one Vhu and one Fdh domain forming a heterocomplex (Fdh/Vhu/Hdr complex). Protein-protein interaction/docking analysis and modeling, usage of the crystal structure of the analogous MvhHdr complex from Methanothermococcus thermolithotrophicus (PDB ID 5ODC) as template, enzyme complex structures comparisons, overview [Milton 2018]
Subunits in Methanococcus maripaludis: three Hdr complexes employing two Vhu domains [(Vhu)2Hdr complex], two Fdh domains [(Fdh)2Hdr complex], or one Vhu and one Fdh domain forming a heterocomplex (Fdh/Vhu/Hdr complex) [Milton 2018]
pH optimum in Methanococcus maripaludis: 7 (assay at) [Milton 2018]
Temperature optimum in Methanococcus maripaludis: 30 °C (assay at) [Milton 2018]
Cloning in Methanococcus maripaludis: recombinant expression of His-tagged enzyme complex components, Fdh, Vhu, and Hdr in Escherichia coli [Milton 2018]
Purification in Methanococcus maripaludis: recombinant His-tagged enzyme complex components, Fdh, Vhu, and Hdr from Escherichia coli by nickel affinity chromatography [Milton 2018]
Names used in Methanococcus maripaludis: H2-driven FBEB [Milton 2018]; heterodisulfide reductase complex [Milton 2018]; hydrogenase [Milton 2018]; see also EC 1.8.98.6 [Milton 2018]; Vhu [Milton 2018]

Protein in Methanothermococcus thermolithotrophicus: A0A2D0TCB9, A0A2D0TCB4, A0A2D0TC97, A0A2D0TCA6, A0A2D0TC99, A0A2D0TC98 (genes encoding subunits HdrA, HdrB, HdrC, MvhA, MvhG, and MvhD) [Appel 2021]
Reaction and mechanism in Methanothermococcus thermolithotrophicus: 2 reduced ferredoxin [iron-sulfur] cluster + CoB + CoM + 2 H+ = 2 H2 + 2 oxidized ferredoxin [iron-sulfur] cluster + CoM-S-S-CoB (the two HdrA subunits form the interprotomer contact which implicates an electronic connection between the two FADs and two [4Fe-4S] clusters. The bifurcating FAD buried inside HdrA is the core of the complex from which three electron routes branch off. The single electrons from the [NiFe] center flow to the FAD from which a high-potential electron is transferred to the non-cubane (nc) [4Fe-4S] clusters and a low-potential electron to the Fd domain. FAD-binding site in HdrA with a isoalloxazine ring that is localized between two Rossmann fold domains, the two linkers between them and the adjacent HdrA partner. The most striking interaction is formed between N5 and the positively charged Lys409 that is kept at its position by interactions with Glu356, Lys187-O and a H2O multiply linked with the polypeptide. The electron transfer route is interrupted between the [2Fe-2S] cluster of MvhD and FAD) [Appel 2021]
Natural substrates and products in Methanothermococcus thermolithotrophicus: 2 H2 + 2 oxidized ferredoxin [iron-sulfur] cluster + CoM-S-S-CoB -> 2 reduced ferredoxin [iron-sulfur] cluster + CoB + CoM + 2 H+ [Appel 2021]
Substrates and products in Methanothermococcus thermolithotrophicus: 2 H2 + 2 oxidized ferredoxin [iron-sulfur] cluster + CoM-S-S-CoB -> 2 reduced ferredoxin [iron-sulfur] cluster + CoB + CoM + 2 H+ (H2 is a medium-potential donor, while ferredoxin is a low-potential acceptor, while CoM-S-S-CoB is a high-potential acceptor) [Appel 2021]
Cofactors in Methanothermococcus thermolithotrophicus: FAD (electron-bifurcating FAD in HdrA) [Appel 2021]; Fe-S center ([4Fe-4S] clusters. Standard HdrC-like components consist of a Fd-like domain. It can be regarded as a linker module that electronically wires HdrA to HdrB by its two [4Fe-4S] clusters. HdrB-like components contain a conserved cysteine-rich motif, referred to as CCG domain that is involved in binding two unique non-cubane [4Fe-4S] clusters. They are directly involved in heterodisulfide reduction in the active site of HDRs) [Appel 2021]; Ferredoxin (standard HdrC-like components consist of a Fd-like domain. The TrxR domain is flanked by attached N- and C-terminal domains and an inserted Fd domain hosting one, two and again two [4Fe-4S] clusters, respectively. The low-potential acceptor Fd was not found in the complex, but electron transfer to it most possibly involves the [4Fe-4S] cluster of the Fd domain in HdrA) [Appel 2021]; MvhD, the component was originally referred to as subunit of the hydrogenase component (Mvh, methyl viologen-dependent hydrogenase) in the archetypical MvhAGD-HdrABC complex. MvhD-like components may be involved in the assumed switch from one-electron to two-electron transfer. They may be dispensable, when direct hydride donors such as NAD(P)H or F420H2 directly reduce the electron-bifurcating flavin, although not in the H2:CoB-CoM heterodisulfide,ferredoxin reductase function [Appel 2021]; the FAD binding site is encapsulated from bulk solvent preventing binding of hydride donors such as NADH or F420H2. The high-potential branch from FAD to the active-site non-cubane [4Fe-4S] clusters in HdrB proceeds via [4Fe-4S] clusters bound to the HdrBC subunits. The non-cubane clusters can be described as fused [3Fe-4S]/[2Fe-2S] subclusters, sharing one iron and one sulfur [Appel 2021]
Activators (+) in Methanothermococcus thermolithotrophicus: CoM-S-S-CoB disulfide (reduction of CO2 by H2 is greatly stimulated by the CoM-S-S-CoB disulfide) [Appel 2021]
Function in Methanothermococcus thermolithotrophicus: evolution (general architecture and occurrence of HdrA(BC)-containing complexes, X-ray structure of the MvhAGD-HdrABC complex of Methanothermococcus thermolithotrophicus, overview. Overview of some biochemically and/or genetically studied HdrA(BC)-containing enzyme complexes. HdrB-like components contain a conserved cysteine-rich motif, referred to as CCG domain that is involved in binding two unique non-cubane [4Fe-4S] clusters. They are directly involved in heterodisulfide reduction in the active site of HDRs. This cysteine-rich binding motif is invariant in all HdrB components of methanogens, but also conserved in bacterial HdrB-like components where only in some cases cysteines may be substituted by serines and an aspartate. This conservation indicates that disulfide intermediates other than the CoM-S-S-CoB heterodisulfide, e.g. formed by proteinogenic cysteine residues, may also be involved in catalysis of HdrA(BC) enzymes from non-methanogens. They may transfer electrons further to an additional oxidoreductase module. The MvhD component was originally referred to as subunit of the hydrogenase component (Mvh, methyl viologen-dependent hydrogenase) in the archetypical MvhAGD-HdrABC complex. MvhD-like components may be involved in the assumed switch from one-electron to two-electron transfer. They may be dispensable, when direct hydride donors such as NAD(P)H or F420H2 directly reduce the electron-bifurcating flavin, although not in the H2:CoB-CoM heterodisulfide,ferredoxin reductase function) [Appel 2021]; the enzyme complex HdrABC-MvhAGD is involved in Methanogenesis from H2/CO2. The electron-bifurcating HdrA subunit of HDRs is linked to three electron-input/-output modules: (i) the medium-potential electron donor module that may be connected via the MvhD adaptor, (ii) the high-potential, heterodisulfide-reducing HdrB electron acceptor module linked via the HdrC adaptor, and (iii) a low-potential electron acceptor module transferring electrons to ferredoxin (Fd). HdrB-like components contain a conserved cysteine-rich motif, referred to as CCG domain that is involved in binding two unique non-cubane [4Fe-4S] clusters. They are directly involved in heterodisulfide reduction in the active site of HDRs. Disulfide intermediates other than the CoM-S-S-CoB heterodisulfide, e.g. formed by proteinogenic cysteine residues, may also be involved in catalysis of HdrA(BC) enzymes from non-methanogens. They may transfer electrons further to an additional oxidoreductase module. Architecture and function of HdrA(BC)-containing enzyme complexes, overview [Appel 2021]
Function in Methanothermococcus thermolithotrophicus: physiological function (the HdrABC-MvhAGD enzyme complex is involved in methanogenesis from H2/CO2 using H2 as electron donor, ferredoxin (Fd) as low potential acceptor and CoM-S-S-CoB as high potential acceptor, it is involved in flavin-based electron bifurcation (FBEB). Structure-function analysis, overview) [Appel 2021]
Subunits in Methanothermococcus thermolithotrophicus: heterododecamer ((MvhAGD-HdrABC)2 , 1 * 72000, HdrA, + 1 * 33000, HdrB, + 1 * 21000, HdrC, + 1 * 53000, MvhA, + 1 * 34000, MvhG, + 1 * 16000, MvhD, SDS-PAGE) [Appel 2021]; domain structure of the HdrA dimer and MvhD, overview. Soluble HDR is composed of the three subunits HdrA (72 kDa), HdrB (33 kDa) and HdrC (21 kDa) and is associated to a [NiFe] hydrogenase built up of three subunits termed MvhA (53 kDa), MvhG (34 kDa) and MvhD (16 kDa). Each HdrA consists of a central TrxR domain, the N-terminal domain, the C-terminal domain, and the Fd domain. HdrA is the catalytic subunit. Standard HdrC-like components consist of a Fd-like domain. It can be regarded as a linker module that electronically wires HdrA to HdrB by its two [4Fe-4S] clusters. HdrB-like components contain a conserved cysteine-rich motif, referred to as CCG domain that is involved in binding two unique non-cubane [4Fe-4S] clusters. They are directly involved in heterodisulfide reduction in the active site of HDRs. The MvhD component was originally referred to as subunit of the hydrogenase component (Mvh, methyl viologen-dependent hydrogenase) in the archetypical MvhAGD-HdrABC complex [Appel 2021]
Crystal structure in Methanothermococcus thermolithotrophicus: crystal structure analysis of the heterododecameric enzyme [Appel 2021]
Names used in Methanothermococcus thermolithotrophicus: HdrABC-MvhAGD [Appel 2021]

Protein in Methanobacterium thermoautotrophicus: studied in [Setzke 1994]
Natural substrates and products in Methanobacterium thermoautotrophicus: H2 + oxidized ferredoxin [iron-sulfur] cluster + CoM-S-S-CoB -> reduced ferredoxin [iron-sulfur] cluster + CoB + CoM + H+ [Setzke 1994]
Substrates and products in Methanobacterium thermoautotrophicus: H2 + oxidized methyl viologen + CoM-S-S-CoB -> reduced methyl viologen + CoB + CoM + H+ [Setzke 1994]; no activity with coenzyme F420 [Setzke 1994]
Cofactors in Methanobacterium thermoautotrophicus: FAD (the enzyme contains approximately 0.9 mol nickel) [Setzke 1994]
Metals and ions in Methanobacterium thermoautotrophicus: Fe2+ (the enzyme contains approximately 26 mol non-heme iron) [Setzke 1994]; Ni2+ (the enzyme contains approximately 0.6 mol nickel) [Setzke 1994]
Activators (+) in Methanobacterium thermoautotrophicus: coenzyme F430 [Setzke 1994]; potassium phosphate [Setzke 1994]
Localisation in Methanobacterium thermoautotrophicus: cytoplasmic membrane [Setzke 1994]
Subunits in Methanobacterium thermoautotrophicus: heterohexamer (2 * 80000 + 2 * 51000 + 2 * 41000 + 2 * 36000 + 2 * 21000 + 2 * 17000, SDS-PAGE) [Setzke 1994]
Molecular weight in Methanobacterium thermoautotrophicus: 250000 Da (gel filtration) [Setzke 1994]
Purification in Methanobacterium thermoautotrophicus: DEAE-Sepharose column chromatography, phenyl-Sepharose column chromatography, and hydroxyapatite column chromatography [Setzke 1994]
Names used in Methanobacterium thermoautotrophicus: H2: heterodisulfide oxidoreductase complex [Setzke 1994]

References:
[Kaster 2011a] Kaster, A.; Moll, J.; Parey, K.; Thauer, R. Coupling of ferredoxin and heterodisulfide reduction via electron bifurcation in hydrogenotrophic methanogenic archaea (2011), Proc. Natl. Acad. Sci. USA, 108, 2981-2986.
[Stojanowic 2003] Stojanowic, A.; Mander, G.; Duin, E.; Hedderich, R. Physiological role of the F420-non-reducing hydrogenase (MvH) from Methanothermobacter marburgensis (2003), Arch. Microbiol., 180, 194-203 .
[Setzke 1994] Setzke, E.; Hedderich, R.; Heiden, S.; Thauer, R. H2 heterodisulfide oxidoreductase complex from Methanobacterium thermoautotrophicum Composition and properties (1994), Eur. J. Biochem., 220, 139-148 .
[Kaster 2011b] Kaster, A.; Moll, J.; Parey, K.; Thauer, R. Coupling of ferredoxin and heterodisulfide reduction via electron bifurcation in hydrogenotrophic methanogenic archaea (2011), Proc. Natl. Acad. Sci. USA, 108, 2981-2986 .
[Milton 2018] Milton, R.; Ruth, J.; Deutzmann, J.; Spormann, A. Methanococcus maripaludis employs three functional heterodisulfide reductase complexes for flavin-based electron bifurcation using hydrogen and formate (2018), Biochemistry, 57, 4848-4857 .
[Appel 2021] Appel, L.; Willistein, M.; Dahl, C.; Ermler, U.; Boll, M. Functional diversity of prokaryotic HdrA(BC) modules Role in flavin-based electron bifurcation processes and beyond (2021), Biochim. Biophys. Acta, 1862, 148379 .
[Steiniger 2022] Steiniger, F.; Sorokin, D.; Deppenmeier, U. Process of energy conservation in the extremely haloalkaliphilic methyl-reducing methanogen Methanonatronarchaeum thermophilum (2022), FEBS J., 289, 549-563 .